Pathway: L-valine biosynthesis
Organism: Roseiflexus sp. (strain RS-1)

Class: Amino-acid biosynthesis

Sub-pathway: L-valine from pyruvate
Step 3 of 4: Dihydroxy-acid dehydratase, gene ilvD (RoseRS_3155), UniProt A5UY13, EC 4.2.1.9
  (2R)-2,3-dihydroxy-3-methylbutanoate => 3-methyl-2-oxobutanoate + H2O [RHEA:24809]
  (2R,3R)-2,3-dihydroxy-3-methylpentanoate => (S)-3-methyl-2-oxopentanoate + H2O [RHEA:27694]
  Cofactors: [2Fe-2S] cluster, Mg(2+)
  Evidence for the pathway: by sequence model
